Pathway: peptidoglycan biosynthesis
Organism: Nitrosococcus halophilus (strain Nc4)

Class: Cell wall biogenesis

Member: Probable peptidoglycan glycosyltransferase FtsW, gene ftsW (Nhal_0489), UniProt D5BW25, EC 2.4.99.28
  [GlcNAc-(1->4)-Mur2Ac(oyl-L-Ala-gamma-D-Glu-L-Lys-D-Ala-D-Ala)](n)-di-trans,octa-cis-undecaprenyl diphosphate + beta-D-GlcNAc-(1->4)-Mur2Ac(oyl-L-Ala-gamma-D-Glu-L-Lys-D-Ala-D-Ala)-di-trans,octa-cis-undecaprenyl diphosphate = [GlcNAc-(1->4)-Mur2Ac(oyl-L-Ala-gamma-D-Glu-L-Lys-D-Ala-D-Ala)](n+1)-di-trans,octa-cis-undecaprenyl diphosphate + di-trans,octa-cis-undecaprenyl diphosphate + H(+) [RHEA:23708]
  Location: Cell inner membrane; Multi-pass membrane protein
  Evidence for the pathway: by sequence model
